Pathway figure: Subnetwork 1 and 5 of 6 networks in vehicle group
Paper: Systemic Revealing Pharmacological Signalling Pathway Networks in the Hippocampus of Ischaemia-Reperfusion Mice Treated with Baicalin. Haixia Li, et al. Evid Based Complement Alternat Med. 2013;2013:630723. PMC3870072, Figure 4
Possible Homo sapiens genes, matched automatically to the figure's text: ABCC2, PPP2R2A, SHC3, ZAP70, RGS18, RPS3, PRMT1, FDPS, HGF, ARHGEF1, BLNK, SI, JUN, FOSB, MTA1, E2F3, MTA2, SIN3A, RPS19, PML, SP1, SP3, SLC14A2, NEUROD6, ILK, RPE65, PRX, HOXB1, RPS25, HOXA10, EBP, SLC18A3, RPS27, HRAS, HLA-B, TRRAP, USP34, CTNNB1, MAP3K3, NKD1, BCR, DYRK3

Caption: Subnetwork 1 and 5 of 6 networks in vehicle group. The subnetwork 1 primarily consisted of G-protein alpha-q, TFIID, ARHGEF1 (p115RhoGEF), Shc, and E2F3, and its major function was positive regulation of cellular process. The centre of subnetwork 5 is p53 whose major function was the regulation of cellular metabolic process.
